Organism: Homo sapiens
Source: HPA subcellular, additional location

Members (3):
1. HSDL1, SMARCA2, SPIRE2

Category: Intermediate filaments;Vesicles